EC 5.6.2.1: DNA topoisomerase (BRENDA) (part 13 of 16)
Reaction: ATP-independent breakage of single-stranded DNA, followed by passage and rejoining
Variants in Leishmania sp.: LdTOPIL delta 457-635 (Generated N-and C-terminal-truncated deletion constructs of of L and S subunit. The heterodimerization between the two fragments is weak and therefore co-purified fragments show reduced DNA binding, cleavage and relaxation properties compared with the wild type enzyme) [Bosedasgupta 2008]; N256A LdTOPIS (Site-directed mutagenesis studies identify Lys455 of LdTOPIL and Asp261 of LdTOPIS as two residues involved in subunit interaction. The reconstituted mutant enzymes LdTOPILK436A/S, LdTOPILN441A/S, L/LdTOPISK249A and L/LdTOPISN256A do not show any appreciable change in the relaxation pattern compared with the wild-type enzyme L/S. Reconstitution of L with LdTOPISD261A (SD261A) causes a 15fold decrease in the relaxation activity compared with L/S) [Bosedasgupta 2008]; N441A LdTOPIL (Site-directed mutagenesis studies identify Lys455 of LdTOPIL and Asp261 of LdTOPIS as two residues involved in subunit interaction. The reconstituted mutant enzymes LdTOPILK436A/S, LdTOPILN441A/S, L/LdTOPISK249A and L/LdTOPISN256A do not show any appreciable change in the relaxation pattern compared with the wild-type enzyme L/S. Reconstitution of L with LdTOPISD261A (SD261A) causes a 15fold decrease in the relaxation activity compared with L/S) [Bosedasgupta 2008]
Subunits in Leishmania sp.: heterodimer (large subunit (LdTOPIL or L) and the catalytic small subunit (LdTOPIS or S)) [Bosedasgupta 2008]
Molecular weight in Leishmania sp.: large subunit (LdTop1L), which contains the non-conserved N-terminal end and a phylogenetically conserved core domain, and of a small subunit (LdTop1S) which harbours the C-terminal region with a characteristic tyrosine residue in the active site [Bosedasgupta 2008]; 31400 Da (GST-LdTOPIS 215-262) [Bosedasgupta 2008]; 31800 Da (GST-LdTOPIS 210-255) [Bosedasgupta 2008]; 33000 Da (GST-LdTOPIS 210-262) [Bosedasgupta 2008]; 34500 Da (GST-LdTOPIS 201-262) [Bosedasgupta 2008]; 46000 Da (GST-LdTOPIS 80-262) [Bosedasgupta 2008]; 48700 Da (6xHis-LdTOPIL 39-456) [Bosedasgupta 2008]; 51000 Da (6xHis-LdTOPIL 1-435) [Bosedasgupta 2008]; 52000 Da (GST-LdTOPIS 1-255) [Bosedasgupta 2008]; 53300 Da (GST-LdTOPIS 1-245) [Bosedasgupta 2008]; 53500 Da (6xHis-LdTOPIL1-456) [Bosedasgupta 2008]; 56000 Da (GST-LdTOPIS) [Bosedasgupta 2008]; 61700 Da (6xHis-LdTOPIL 99-635) [Bosedasgupta 2008]; 68700 Da (6xHis-LdTOPIL 39-635) [Bosedasgupta 2008]; 73000 Da (6xHis-LdTOPIL) [Bosedasgupta 2008]
Cloning in Leishmania sp.: BL21(DE3)pLysS [Bosedasgupta 2008]
Purification in Leishmania sp.: Proteins are purified through Ni-NTA (Ni2+-nitrilotriacetate)agarose or GST (glutathione transferase)Sepharose 4B column followed by phosphocellulose column (P11 cellulose) [Bosedasgupta 2008]
Names used in Leishmania sp.: Bi-subunit topoisomerase IB [Bosedasgupta 2008]; DNA topoisomerase I [Bosedasgupta 2008]; topoisomerase IB [Bosedasgupta 2008]

Protein in Rattus norvegicus: multiple forms of mitochondrial topoisomerase I: 66000 MW form, 77000 ME form and 100000 MW form [Martin 1983]; studied in [Ivanov 1986, Duguet 1983, Zhang 1989]; a nuclear and a mitochondrial form [Gellert 1981]; Wistar rats [Barth 2010]
Natural substrates and products in Rattus norvegicus: enzyme controls the topological state of DNA [Gellert 1981]; topoisomerase I forms in vivo complexes with DNA substrates, the complexes are stabilized by irinotecan, which has DNA strand breaking ability, it leads to topisomerase poisoning and DNA damage, overview [Barth 2010]
Substrates and products in Rattus norvegicus: supercoiled DNA -> relaxed closed circular DNA (relaxation) [Martin 1983, Ivanov 1986, Duguet 1983, Gellert 1981, Zhang 1989]; supercoiled DNA -> relaxed closed circular DNA (enzyme links to the 3' ends of the broken DNA strands) [Ivanov 1986]; Nicked circular DNA -> Large catenated DNA networks (pBR322 DNA) [Duguet 1983]; Nicked circular DNA -> Large catenated DNA networks (catenation reaction) [Duguet 1983]; supercoiled DNA -> relaxed closed circular DNA (positive and negative supercoiled DNA) [Gellert 1981]
Metals and ions in Rattus norvegicus: K+ (stimulates, optimal concentration: 175-200 mM. K+ stimulates 10-15% more effectively than Na+) [Ivanov 1986]; Na+ (stimulates, optimal concentration: 175-200 mM) [Ivanov 1986]; Mg2+ (active in absence of Mg2+) [Gellert 1981]
Inhibitors (-) in Rattus norvegicus: poly(dG) (not by other homopolymerical deoxyribonucleotides) [Ivanov 1986]; 10-Hydroxycamptothecin (preclinical pharmacology of the anticancer agent) [Zhang 1989]; irinotecan (topoisomerase I forms in vivo complexes with DNA substrates, the complexes are stabilized by irinotecan, which has DNA strand breaking ability, it leads to topisomerase poisoning and DNA damage, overview) [Barth 2010]
Localisation in Rattus norvegicus: nucleus [Martin 1983, Duguet 1983, Barth 2010]; nucleus (associated with chromatin) [Gellert 1981]
Source tissue in Rattus norvegicus: liver [Martin 1983, Barth 2010]; cerebral cortex (neuron) [Ivanov 1986]; liver (topoisomerase I activity is not significantly changed as a function of regeneration time after partial hepatectomy) [Duguet 1983]; colon [Barth 2010]; colonic mucosa [Barth 2010]; duodenum [Barth 2010]; mucosa [Barth 2010]; stomach [Barth 2010]
Subunits in Rattus norvegicus: proteins with MW 75000, 83000, 91000 or 100000 with DNA topoisomerase I activity are detected [Ivanov 1986]
Names used in Rattus norvegicus: Topoisomerase I [Barth 2010]

Protein in Methanopyrus kandleri: studied in [Belova 2002, Belova 2001, Rajan 2014]
Natural substrates and products in Methanopyrus kandleri: the topoisomerase and DNA repair activities reside in different parts of the protein and the DNA repair activity is dispensable for the topoisomerase catalytic activity [Belova 2002]; topo V contains a signature motif of leucine-responsive regulatory proteins and therefore might also act as a transcriptional regulator, in addition to being a topoisomerase and an apurinic/apyrimidinic lyase [Belova 2001]
Substrates and products in Methanopyrus kandleri: the enzyme has at least two different active centers capable of processing apurinic/apyrimidinic site DNA [Belova 2002]; negatively supercoiled DNA -> relaxed DNA [Rajan 2014]
Variants in Methanopyrus kandleri: three truncated Topo V polypeptides comprising the NH2-terminal 44000 Da and 16000 Da domains, the 44000 Da, 16000 Da and 18000 Da domains and the C-terminal 34000 Da domain. Topo61 and Topo78 are active topoisomerases, but in contrast to Topo V these enzymes are inhibited by high salt concentrations. Topo34 has strong DNA-binding ability but shows no topoisomerase activity. Topo78 and Topi34 possess apurinic/apyrimidinic lyase activity that is important in base excision DNA repair [Belova 2002]; E215A (mutant activity with the mutation in the Topo-44 fragment (an N-terminal 44-kDa fragment of Topo-V) is active over a wider range of pH values, compared with wild-type enzyme. Mutant activity with the mutation in the Topo-44 fragment (an N-terminal 44-kDa fragment of Topo-V) is active over a wider range of pH values, compared with wild-type enzyme) [Rajan 2014]; E215H (mutant enzyme is active over a wider range of pH values, compared with wild-type enzyme, mutation in the Topo-44 fragment (an N-terminal 44-kDa fragment of Topo-V)) [Rajan 2014]; E215Q (mutant enzyme is active over a wider range of pH values, compared with wild-type enzyme, mutation in the Topo-44 fragment (an N-terminal 44-kDa fragment of Topo-V)) [Rajan 2014]; E215R (mutant enzyme is active over a wider range of pH values, compared with wild-type enzyme, mutation in the Topo-44 fragment (an N-terminal 44-kDa fragment of Topo-V)) [Rajan 2014]; H200A (mutant enzyme is slightly less active than wild type enzyme, mutation in the Topo-44 fragment (an N-terminal 44-kDa fragment of Topo-V)) [Rajan 2014]; H200E (mutant has low but detectable DNA relaxation activity at pH 5, mutation in the Topo-44 fragment (an N-terminal 44-kDa fragment of Topo-V)) [Rajan 2014]; H200N (mutant enzyme is slightly less active than wild type enzyme, mutation in the Topo-44 fragment (an N-terminal 44-kDa fragment of Topo-V)) [Rajan 2014]; H200Q (mutation in the Topo-44 fragment (an N-terminal 44-kDa fragment of Topo-V)) [Rajan 2014]; H200R (mutant enzyme shows relaxation activity over a pH range similar to the wild-type enzyme. In the Topo-78 backbone (an N-terminal 78-kDa fragment of Topo-V), qualitatively, H200R is as active as the wild type) [Rajan 2014]; K128R (mutant enzyme shows very minimal activity at pH 8) [Rajan 2014]; K218Q (the mutant is inactive in all of the pH conditions tested, mutation in the Topo-78 fragment (an N-terminal 78-kDa fragment of Topo-V)) [Rajan 2014]; R131A (mutant shows no detectable DNA relaxation activity, mutations in Topo-44 fragment (an N-terminal 44-kDa fragment of Topo-V) or in Topo-78 fragment (an N-terminal 78-kDa fragment of Topo-V)) [Rajan 2014]
Variants in Methanopyrus kandleri: R131K (conservative substitution that retains both the electrostatic and acid/base properties, except for the loss of the bidentate coordination possible through the guanidinium group of the arginine. Whereas the R131K mutant is purified successfully in the Topo-44 backbone, it results in degradation when expressed in the Topo-78 backbone) [Rajan 2014]; R144A (mutant enzyme shows no activity, mutation in Topo-78 fragment (an N-terminal 78-kDa fragment of Topo-V)) [Rajan 2014]; T226F (the mutation abolishes activity at all pH values in T44Y226F and shows only minimal activity at pH 8, mutation in the Topo-44 fragment (an N-terminal 44-kDa fragment of Topo-V)) [Rajan 2014]; Y226F (mutation abolishes DNA binding, mutation in the Topo-44 fragment (an N-terminal 44-kDa fragment of Topo-V)) [Rajan 2014]
Temperature optimum in Methanopyrus kandleri: 65 °C (assay at) [Rajan 2014]
Cloning in Methanopyrus kandleri: three truncated Topo V polypeptides comprising the NH2-terminal 44000 Da and 16000 Da domains, the 44000 Da, 16000 Da and 18000 Da domains and the C-terminal 34000 Da domain [Belova 2002]
Purification in Methanopyrus kandleri: three truncated Topo V polypeptides comprising the NH2-terminal 44000 Da and 16000 Da domains, the 44000 Da, 16000 Da and 18000 Da domains and the C-terminal 34000 Da domain [Belova 2002]
Names used in Methanopyrus kandleri: topo V [Belova 2002, Belova 2001]; topoisomerase V [Belova 2002, Rajan 2014]; type IB topoisomerase V [Belova 2001]

Protein in eukaryota: studied in [Andersen 1996, Sutcliffe 1989, Knudsen 1996, Pommier 1998, Moreau 1998, Minagawa 1997, Bailly 1998, Cummings 1996, Wang 1996]
Reaction and mechanism in eukaryota: ATP-independent breakage of single-stranded DNA, followed by passage and rejoining (acts by directing a nucleophilic attack from the hydroxyl group of an internal Tyr into a phosphodiester bond in the DNA backbone, resulting in nicking of one strand of the DNA double helix and formation of a covalent linkage between the 3'-phosphate and the Tyr hydroxyl group) [Andersen 1996]
Natural substrates and products in eukaryota: enzyme controls the topological state of DNA [Andersen 1996]; plays a role in transcriptional elongation [Andersen 1996]; plays a crucial role in controlling the physiological functions of DNA [Andersen 1996]; plays a direct role in the regulation of transcriptional initiation by acting as a repressor of the basal-level transcription [Andersen 1996]; controls the DNA topology by cleaving and rejoining DNA strands and passing other DNA strands through the transient gaps, plays a crucial role in the regulation of the physiological function of the genome [Knudsen 1996]; role of topoisomerase I in DNA replication, transcription and recombination [Pommier 1998]
Substrates and products in eukaryota: supercoiled DNA -> relaxed closed circular DNA (rather weak sequence specificity) [Andersen 1996]; supercoiled DNA -> relaxed closed circular DNA (single-strand of DNA double helix) [Andersen 1996]; supercoiled DNA -> relaxed closed circular DNA (relaxation) [Andersen 1996, Sutcliffe 1989, Knudsen 1996, Pommier 1998, Moreau 1998, Minagawa 1997, Bailly 1998, Cummings 1996, Wang 1996]; enzyme becomes covalently linked to the 3'-phosphoryl group, when it cleaves DNA [Sutcliffe 1989]; supercoiled DNA -> relaxed closed circular DNA (positive and negative supercoiled DNA) [Sutcliffe 1989]
Metals and ions in eukaryota: Mg2+ (no requirement for Mg2+) [Andersen 1996, Sutcliffe 1989]
Activators (+) in eukaryota: enzyme is posttranslationally modified and presumably regulated by phosphorylation [Andersen 1996]
Inhibitors (-) in eukaryota: camptothecins [Andersen 1996]; topotecan [Andersen 1996]; Indolocarbazoles [Moreau 1998]; cisplatin (synergistic action between cisplatin and 7-ethyl-10-hydroxy-camptothecin in Kfr cells, a cisplatin resistant subline of the KF epithelial ovarian carcinoma cell line but not in the parent KF cells) [Minagawa 1997]; R-3 (a synthetic derivative of rebeccamycin that contains a methoxyglucose moiety appended to the indolocarbazole chromophore) [Bailly 1998]; R-4 (the aglycone of a synthetic derivative of rebeccamycin that contains a methoxyglucose moiety appended to the indolocarbazole chromophore) [Bailly 1998]; NU/ICRF 505 [Cummings 1996]; 5,6,7,8-Substituted-2-phenylthiochromen-4-ones [Wang 1996]
Localisation in eukaryota: nucleus [Knudsen 1996]
Purification in eukaryota: strategy for purifying eukaryotic type I topoisomerases [Knudsen 1996]
Application in eukaryota: pharmacology (important cellular target in the treatment of human cancer) [Knudsen 1996]; pharmacology (target of a novel class of anticancer drugs the camptothecins) [Pommier 1998]

Protein in Gallus gallus: studied in [Pulleyblank 1982, Gellert 1981, Tricoli 1983, Trask 1983]
Reaction and mechanism in Gallus gallus: ATP-independent breakage of single-stranded DNA, followed by passage and rejoining (enzyme closes its substrate DNA molecule after the removal of each superhelical turn, dissociation of the enzyme substrate complex may but does not necessarily occur after each cycle of the reaction) [Pulleyblank 1982]
Natural substrates and products in Gallus gallus: enzyme controls the topological state of DNA [Gellert 1981]
Substrates and products in Gallus gallus: supercoiled DNA -> relaxed closed circular DNA (relaxation) [Pulleyblank 1982, Gellert 1981, Tricoli 1983, Trask 1983]; supercoiled DNA -> relaxed closed circular DNA (pBR322 DNA) [Pulleyblank 1982]; enzyme is unable to resolve topologically knotted circular duplex DNA [Tricoli 1983]; covalently binds double-stranded and single-stranded DNA forming an enzyme linked to the 3'-phosphoryl end and after binding to single-stranded DNA it can transfer the single-stranded donor DNA to an acceptor DNA possessing 5'-OH end groups [Trask 1983]
Metals and ions in Gallus gallus: Mg2+ [Gellert 1981]; K+ (optimal activity at 270 mM KCl) [Tricoli 1983]; Mg2+ (no requirement for Mg2+) [Tricoli 1983]
Inhibitors (-) in Gallus gallus: NEM [Tricoli 1983]; single-stranded DNA [Tricoli 1983]
Localisation in Gallus gallus: nucleus [Pulleyblank 1982, Gellert 1981, Tricoli 1983, Trask 1983]
Source tissue in Gallus gallus: erythrocyte [Pulleyblank 1982, Gellert 1981, Tricoli 1983, Trask 1983]
Subunits in Gallus gallus: monomer (1 * 62000, SDS-PAGE) [Pulleyblank 1982]; monomer [Gellert 1981]; monomer (1 * 100000, SDS-PAGE) [Tricoli 1983]; peptides with topoisomerase I activity detected by SDS-PAGE: 105000 MW, 83000 MW, 54000 MW and 30000 MW [Trask 1983]
Molecular weight in Gallus gallus: 62000 Da (sucrose density gradient centrifugation) [Pulleyblank 1982]; 65000 Da (glycerol density gradient centrifugation) [Pulleyblank 1982]; 68000 Da (sucrose density gradient sedimentation) [Tricoli 1983]; 100000 Da (1 * 100000, SDS-PAGE) [Tricoli 1983]
Thermal stability in Gallus gallus: 42 °C (half-life in absence of VO3-: 5 min, half-life in presence of 0.1 mM VO3-: 60 min) [Pulleyblank 1982]
Stability in Gallus gallus: VO3- enhances thermostability [Pulleyblank 1982]
Storage in Gallus gallus: 4°C, without stabilizer, half-life: 1 week. 0.1 mM NaVO3, increases storage life approximately 3fold [Pulleyblank 1982]

Protein in Mycolicibacterium smegmatis: gene MsTopA [Yang 2011]; studied in [Huang 2010, Ahmed 2013]
Natural substrates and products in Mycolicibacterium smegmatis: MsTopA stimulates the phosphorylating activity of Ms3759 on D-ribose, and physically interacts with its ribokinase both in vitro and in vivo with opposite effects on their respective function, overview. Interaction analysis, overview [Yang 2011]; topoisomerase I shows a negative interplay between MazF protein Rv1495. Through its C-terminal domain, MsTopA physically interacts with and inhibits the mRNA cleavage activity of Rv1495. Rv1495, in turn, inhibits the DNA cleavage activity of MsTopA as well as its function of relaxation of supercoiled DNA [Huang 2010]; MstopoI carries out the DNA relaxation reaction in a processive fashion [Ahmed 2013]
Substrates and products in Mycolicibacterium smegmatis: substrate is supercoiled plasmid DNA [Yang 2011]; DNA cleavage assay using a 32-mer oligonucleotide harboring strong topoI sites to yield a 5'-end-labeled 19-mer cleavage product. For intramolecular religation, 32-mer oligonucleotide harboring strong topoI sites is incubated with wild-type or deletants to yield a noncovalenty held 19-mer and 13-mer covalent protein-DNA adduct [Ahmed 2013]
Metals and ions in Mycolicibacterium smegmatis: Mg2+ (required) [Ahmed 2013]
Inhibitors (-) in Mycolicibacterium smegmatis: Ms4585 (inhibits the function of MsTopA in relaxing supercoiled DNA. The ribokinase, encoded by gene Ms4585, acts as a netaive regulator of TopA activity) [Yang 2011]; Rv1495 (inhibits the DNA cleavage activity of MsTopA as well as its function of relaxation of supercoiled DNA. An N-terminus fragment of Rv1495, designated Rv1495-N(29-56), lost mRNA cleavage activity, but retained a significant physical interaction and inhibitory effect on TopA proteins in vitro and in vivo. MsmTopA associates with Rv1495 in vivo because an obvious and a specific hybridization signal is detected. No DNA-binding activity is seen with Rv1495, even at a high protein concentration) [Huang 2010]
Function in Mycolicibacterium smegmatis: metabolism (the mycobacterial topoisomerase I physically interacts with its ribokinase both in vitro and in vivo with opposite effects on their respective function, overview. While the interaction between the two proteins inhibits the ability of TopA to relax supercoiled DNA, it stimulates ribokinase activity as a regulatory strategy for efficient utilization of D-ribose) [Yang 2011]; the C-terminal domain contains three basic stretches that are essential for the DNA relaxation activity. The basic amino acid stretches confer the non-specific DNA-binding property to the C-terminal domain, overview [Ahmed 2013]
Variants in Mycolicibacterium smegmatis: generation of deletion mutants of the enzyme lacking each one of the three basic stretches of the C-terminal domain. The mutants are highly compromised in binding two DNA molecules [Ahmed 2013]
pH optimum in Mycolicibacterium smegmatis: 7.8 (assay at) [Yang 2011, Huang 2010]; 8 (assay at) [Ahmed 2013]
Temperature optimum in Mycolicibacterium smegmatis: 37 °C (assay at) [Yang 2011, Huang 2010, Ahmed 2013]
Cloning in Mycolicibacterium smegmatis: gene MsTopA, co-expression with gene Ms4585, encoding a ribokinase, in Escherichia coli strain BL21. Interaction analysis using the two-hybrid system [Yang 2011]; expression of His-tagged TopA in Escherichia coli strain BL21 [Huang 2010]; expression of the tagged enzyme in Escherichia coli strain BL21(DE3) from plasmid pPVN123, cloningi in Escherichia coli strain DH10B [Ahmed 2013]
Purification in Mycolicibacterium smegmatis: recombinant tagged enzyme from Escherichia coli strain BL21(DE3) by heparin affinity chromatography [Ahmed 2013]
Names used in Mycolicibacterium smegmatis: TopA [Yang 2011]; Topoisomerase I [Yang 2011, Ahmed 2013]; DNA topoisomerase I [Huang 2010]; MsTopA [Huang 2010]; topoI [Ahmed 2013]

Protein in Trypanosoma cruzi: studied in [Riou 1983, Riou 1986, Reguera 2006]
Substrates and products in Trypanosoma cruzi: supercoiled DNA -> relaxed closed circular DNA (relaxation) [Riou 1983, Riou 1986]; supercoiled DNA -> relaxed closed circular DNA (positive and negative supercoiled DNA) [Riou 1983]
Metals and ions in Trypanosoma cruzi: Mg2+ (enhances relaxation activity) [Riou 1983]
Activators (+) in Trypanosoma cruzi: spermidine (enhances relaxation activity) [Riou 1983]
Inhibitors (-) in Trypanosoma cruzi: Berenil [Riou 1983, Riou 1986]; Ethidium bromide [Riou 1983]; 9-Hydroxyellipticine [Riou 1986]; Acriflavine [Riou 1986]; Clorobiocin [Riou 1986]; coumermycin (coumermycin A2) [Riou 1986]; ellipticine [Riou 1986]; Hydroxystilbamidine [Riou 1986]; Lampit [Riou 1986]; coralyne (derivative of berberine has shown effectively combat Trypanosoma cruzi infection) [Reguera 2006]
Localisation in Trypanosoma cruzi: nucleus [Riou 1983]
Subunits in Trypanosoma cruzi: monomer (1 * 65000, SDS-PAGE) [Riou 1983]; heterodimer (presence of two separate genes encoding for the core and catalytic domains, indicating that this singular feature is common to all trypanosomatids) [Reguera 2006]
Molecular weight in Trypanosoma cruzi: 65000 Da (1 * 65000, SDS-PAGE) [Riou 1983]
pH range in Trypanosoma cruzi: 5.4-8.5 (active in this range) [Riou 1983]
Temperature optimum in Trypanosoma cruzi: 30-37 °C [Riou 1983]
Temperature range in Trypanosoma cruzi: 10-40 °C (active in this range) [Riou 1983]
Application in Trypanosoma cruzi: drug development (DNA topoisomerase I is a potential target for chemotherapy) [Reguera 2006]
Names used in Trypanosoma cruzi: DNA topoisomerase I [Reguera 2006]

Protein in Rhodobacter capsulatus: studied in [Alkorta 1999]
Substrates and products in Rhodobacter capsulatus: negatively supercoiled PUC18 DNA -> ? (unable to relax positively supercoiled DNA) [Alkorta 1999]
Metals and ions in Rhodobacter capsulatus: Ca2+ (optimal concentration is 4-8 mM, can replace the effect of Mg2+) [Alkorta 1999]; K+ (stimulates below 60 mM) [Alkorta 1999]; Mg2+ (2-8 mM, absolute requirement for divalent cation) [Alkorta 1999]; Mn2+ (optimal concentration is 2-8 mM, can replace the effect of Mg2+) [Alkorta 1999]; Na+ (stimulates below 60 mM) [Alkorta 1999]
Inhibitors (-) in Rhodobacter capsulatus: actinomycin D (10 mg/l, complete inhibition) [Alkorta 1999]; ATP (5 mM, 75% inhibition, ccomplete inhibition at 10 mM, regardless of Mg2+ concentration) [Alkorta 1999]; Ethidium bromide (0.25 mg/l, complete inhibition) [Alkorta 1999]; heparin (1 mg/ml, complete inhibition) [Alkorta 1999]; Hoechst 33258 (5 mg/l, 70% inhibition) [Alkorta 1999]; K+ (above 150 mM) [Alkorta 1999]; M13 DNA (strong inhibitor of relaxing activity) [Alkorta 1999]; Na+ (above 150 mM) [Alkorta 1999]; NEM (2 mM, complete inhibition) [Alkorta 1999]; spermidine (4 mM, complete inhibition) [Alkorta 1999]
Temperature optimum in Rhodobacter capsulatus: 45 °C [Alkorta 1999]
Thermal stability in Rhodobacter capsulatus: 15 °C (180 min, stable) [Alkorta 1999]; 25 °C (180 min, about 80% loss of activity. 60 min, about 50% loss of activity) [Alkorta 1999]; 37 °C (180 min, complete loss of activity. 60 min, about 65% loss of activity) [Alkorta 1999]; 45 °C (60 min, 90% loss of activity) [Alkorta 1999]; 55 °C (15 min, complete inactivation) [Alkorta 1999]

Protein in Brassica oleracea: studied in [Fukata 1983]; var. italica [Kieber 1992]
Substrates and products in Brassica oleracea: supercoiled DNA -> relaxed closed circular DNA (relaxation) [Fukata 1983, Kieber 1992]; supercoiled DNA -> relaxed closed circular DNA (pBR322 DNA) [Fukata 1983]; supercoiled DNA -> relaxed closed circular DNA (positive and negative supercoiled DNA) [Kieber 1992]; supercoiled DNA -> relaxed closed circular DNA (removes both positive and negative supercoils in steps of one) [Kieber 1992]
Metals and ions in Brassica oleracea: Mg2+ (10-15 mM stimulates) [Fukata 1983]; Mg2+ (no requirement for Mg2+) [Kieber 1992]; Na+ (weak stimulation by NaCl, optimal concentration: 25 mM) [Kieber 1992]
Activators (+) in Brassica oleracea: spermidine (2 mM, stimulates) [Fukata 1983]
Inhibitors (-) in Brassica oleracea: EDTA [Fukata 1983]; Nalidixic acid (no inhibition) [Fukata 1983]; NEM [Fukata 1983]; camptothecins [Kieber 1992]
Localisation in Brassica oleracea: nucleus [Fukata 1983]
Source tissue in Brassica oleracea: inflorescence [Fukata 1983]
Subunits in Brassica oleracea: monomer (1 * 80000, SDS-PAGE) [Kieber 1992]
Molecular weight in Brassica oleracea: 80000 Da (gel filtration, the purified protein represents a proteolytic fragment of a larger protein) [Kieber 1992]
Temperature optimum in Brassica oleracea: 37 °C [Kieber 1992]
Temperature range in Brassica oleracea: 16-42 °C (active in this range) [Kieber 1992]
Thermal stability in Brassica oleracea: 40 °C (30 min, inactivation) [Fukata 1983]
Storage in Brassica oleracea: -20°C, stable for at least several months [Kieber 1992]

References:
[Pulleyblank 1982] Pulleyblank, D.E.; Ellison, M.J. Purification and properties of type 1 topoisomerase from chicken erythrocytes: mechanism of eukaryotic topoisomerase action (1982), Biochemistry, 21, 1155-1161.
[Riou 1983] Riou, G.F.; Gabillot, M.; Douc-Rasy, S.; Kayser, A.; Barrois, M. A type I DNA topoisomerase from Trypanosoma cruzi (1983), Eur. J. Biochem., 134, 479-484.
[Martin 1983] Martin, S.R.; McCoubrey, W.K.; McConaughy, B.L.; Young, L.S.; Been, M.D.; Brewer, B.J.; Champoux, J.J. Multiple forms of rat liver type I topoisomerase (1983), Methods Enzymol., 100, 137-144.
[Ivanov 1986] Ivanov, V.A.; Melnikov, A.A.; Terpilovska, O.N. DNA topoisomerase I from rat brain neurons (1986), Biochim. Biophys. Acta, 866, 154-160.
[Fukata 1983] Fukata, H.; Fukasawa, H. Isolation and partial characterization of two distinct DNA topoisomerases from cauliflower inflorescence (1983), J. Biochem., 91, 1337-1342.
[Duguet 1983] Duguet, M.; Lavenot, C.; Harper, F.; Mirambeau, G.; De Recondo, A.M. DNA topoisomerases from rat liver: physiological variations (1983), Nucleic Acids Res., 11, 1059-1075.
[Riou 1986] Riou, G.; Douc-Rasy, S.; Kayser, A. Inhibitors of trypanosome topoisomerases (1986), Biochem. Soc. Trans., 14, 496-499.
[Gellert 1981] Gellert, M. DNA topoisomerases (1981), Annu. Rev. Biochem., 50, 879-910.
[Andersen 1996] Andersen, A.H.; Bendixen, C.; Westergaard, O. DNA topoisomerases (1996), DNA Replication in eucaryotic cells, Cold Spring Harbor Laboratory Press, , 587-617.
[Sutcliffe 1989] Sutcliffe, J.A.; Gootz, T.D.; Barrett, J.F. Biochemical characteristics and physiological significance of major DNA topoisomerases (1989), Antimicrob. Agents Chemother., 33, 2027-2033.
[Kieber 1992] Kieber, J.J.; Lopez, M.F.; Tissier, A.F.; Signer, E. Purification and properties of DNA topoisomerase I from broccoli (1992), Plant Mol. Biol., 18, 865-871.
[Knudsen 1996] Knudsen, B.R.; Straub, T.; Boege, F. Separation and functional analysis of eukaryotic DNA topoisomerases by chromatography and electrophoresis (1996), J. Chromatogr., 684, 307-321.
[Tricoli 1983] Tricoli, J.V.; Kowalski, D. Topoisomerase I from chicken erythrocytes: purification, characterization, and detection by a deoxyribonucleic acid binding (1983), Biochemistry, 22, 2025-2031.
[Trask 1983] Trask, D.K.; Muller, M.T. Biochemical characterization of topoisomerase I purified from avian erythrocytes (1983), Nucleic Acids Res., 11, 2779-2800.
[Pommier 1998] Pommier, Y.; Pourquier, P.; Fan, Y.; Strumberg, D. Mechanism of the action of eucaryotic DNA topoisomerase I and drugs targeted to the enzyme (1998), Biochim. Biophys. Acta, 1400, 84-105.
[Moreau 1998] Moreau, P.; Anizon, F.; Sancelme, M.; Prudhomme, M.; Bailley, C.; Carrasco, C.; Ollier, M.; Severe, D.; Riou, J.F.; Fabbro, D.; Meyer, T.; Aubertin, A.M. Synthesis and biological evaluation of indolocarbazoles, analogues of rebeccamycin, modified at the imide heterocycle (1998), J. Med. Chem., 41, 1631-1640.
[Zhang 1989] Zhang, R.; Li, Y.; Cai, Q.; Liu, T.; Sun, H.; Chambless, B. Preclinical pharmacology of the natural product anticancer agent 10-hydroxycamptothecin, an inhibitor of topoisomerase I (1989), Cancer Chemother. Pharmacol., 41, 257-267.
[Minagawa 1997] Minagawa, Y.; Kigawa, J.; Irie, T.; Kanamori, Y.; Itamochi, H.; Cheng, X.; Terakawa, N. Enhanced topoisomerase I activity and increased topoisomerase II alpha content in cisplatin-resistant cancer cell lines (1997), Jpn. J. Cancer Res., 88, 1218-1223.
[Bailly 1998] Bailly, C; Colson, P.; Houssier, C.; Rodrigues-Pereira, E.; Prudhomme, M.; Waring, M.J. Recognition of specific sequences in DNA by a topoisomerase I inhibitor derived from the antitumor drug rebeccamycin (1998), Mol. Pharmacol., 53, 77-87.
[Cummings 1996] Cummings, J.; Meikle, I.; Macpherson, J.S.; Smyth, J.F. Determination of the novel topoisomerase I inhibitor/NU/ICRF 505 and its major metabolite in plasma, tissue and tumor by high-performance liquid chromatography (1996), J. Chromatogr., 685, 159-164.
[Wang 1996] Wang, H.K.; Bastow, K.F.; Cosentino, L.M.; Lee, K.H. Antitumor agents, 166. Synthesis and biological evaluation of 5,6,7,8-substituted-2-phenylthiochromen-4-ones (1996), J. Med. Chem., 39, 1975-1980.
[Alkorta 1999] Alkorta, I.; Park, C.; Kong, J.; Garbisu, C.; Alberti, M.; Pon, N.; Hearst, J.E. Rhodobacter capsulatus DNA topoisomerase I purification and characterization (1999), Arch. Biochem. Biophys., 362, 123-130.
[Belova 2002] Belova, G.I.; Prasad, R.; Nazimov, I.V.; Wilson, S.H.; Slesarev, A.I. The domain organization and properties of individual domains of DNA topoisomerase V, a type 1B topoisomerase with DNA repair activities (2002), J. Biol. Chem., 277, 4959-4965.
[Belova 2001] Belova, G.I.; Prasad, R.; Kozyavkin, S.A.; Lake, J.A.; Wilson, S.H.; Slesarev, A.I. A type IB topoisomerase with DNA repair activities (2001), Proc. Natl. Acad. Sci. USA, 98, 6015-6020.
[Bosedasgupta 2008] Bosedasgupta, S.; Das, B.B.; Sengupta, S.; Ganguly, A.; Roy, A.; Tripathi, G.; Majumder, H.K. Amino acids 39-456 of large subunit and 210-262 of small subunit constitute the minimal, functionally interacting fragments of the unusual heterodimeric topoisomerase IB of Leishmania (2008), Biochem. J., 409, 481 - 489.
[Reguera 2006] Reguera, R.M.; Redondo, C.M.; Gutierrez de Prado, R.; Perez-Pertejo, Y.; Balana-Fouce, R. DNA topoisomerase I from parasitic protozoa: a potential target for chemotherapy (2006), Biochim. Biophys. Acta, 1759, 117-131.
[Barth 2010] Barth, S.W.; Briviba, K.; Watzl, B.; Jaeger, N.; Marko, D.; Esselen, M. In vivo bioassay to detect irinotecan-stabilized DNA/topoisomerase I complexes in rats (2010), Biotechnol. J., 5, 321-327.
[Yang 2011] Yang, Q.; Liu, Y.; Huang, F.; He, Z.G. Physical and functional interaction between D-ribokinase and topoisomerase I has opposite effects on their respective activity in Mycobacterium smegmatis and Mycobacterium tuberculosis (2011), Arch. Biochem. Biophys., 512, 135-142.
[Huang 2010] Huang, F.; He, Z.G. Characterization of an interplay between a Mycobacterium tuberculosis MazF homolog, Rv1495 and its sole DNA topoisomerase I (2010), Nucleic Acids Res., 38, 8219-8230.
[Ahmed 2013] Ahmed, W.; Bhat, A.G.; Leelaram, M.N.; Menon, S.; Nagaraja, V. Carboxyl terminal domain basic amino acids of mycobacterial topoisomerase I bind DNA to promote strand passage (2013), Nucleic Acids Res., 41, 7462-7471.
[Rajan 2014] Rajan, R.; Osterman, A.K.; Gast, A.T.; Mondragón, A. Biochemical characterization of the topoisomerase domain of Methanopyrus kandleri topoisomerase V (2014), J. Biol. Chem., 289, 28898-28909.